MNXR184427: reaction in the MetaNetX namespace

Reaction: NADH (MNXM10) + H(+) (MNXM1) + 4-(hydroxymethyl)-3-(5-methylhexanoyl)-5H-furan-2-one (MNXM818446) = 6-dehydro-virginiae butanolide A (MNXM818445) + NAD(+) (MNXM8)
Mass and charge balanced.
Compounds:
- NADH (MNXM10; chebi:57945), C21H27N7O14P2, charge -2, SMILES NC(=O)C1=CN([C@@H]2O[C@H](COP(=O)([O-])OP(=O)([O-])OC[C@H]3O[C@@H](N4C=NC5=C4N=CN=C5N)[C@H](O)[C@@H]3O)[C@@H](O)[C@H]2O)C=CC1
- H(+) (MNXM1; mnx:PROTON), H, charge 1, SMILES [H+]
- 4-(hydroxymethyl)-3-(5-methylhexanoyl)-5H-furan-2-one (MNXM818446; metacycM:CPD-19937), C12H18O4, charge 0, SMILES CC(C)CCCC(=O)C1=C(CO)COC1=O
- 6-dehydro-virginiae butanolide A (MNXM818445; metacycM:CPD-19936), C12H20O4, charge 0, SMILES CC(C)CCCC(=O)[C@@H]1C(=O)OC[C@H]1CO
- NAD(+) (MNXM8; chebi:57540), C21H26N7O14P2, charge -1, SMILES NC(=O)C1=CC=C[N+]([C@@H]2O[C@H](COP(=O)([O-])OP(=O)([O-])OC[C@H]3O[C@@H](N4C=NC5=C4N=CN=C5N)[C@H](O)[C@@H]3O)[C@@H](O)[C@H]2O)=C1
EC numbers: 1.3.1.M14

The same reaction in each source database:
- MetaCyc RXN-18646: 6-dehydro-virginiae butanolide A + NAD+ <= 4-(hydroxymethyl)-3-(5-methylhexanoyl)-5H-furan-2-one + NADH + H+
- ModelSEED rxn42116: NAD + (4R)-4-(hydroxymethyl)-3-(5-methylhexanoyl)oxolan-2-one = NADH + H+ + 4-(hydroxymethyl)-3-(5-methylhexanoyl)-5H-furan-2-one
